Organism: Homo sapiens

Regulation collected from pathway and interaction resources:
1. HDAC4 (Histone deacetylase 4) induces transcription of [this gene product] [TRRUST; PMID 17610967]
2. hsa-miR-148a targets the mRNA of [this gene product] [miR2Disease, miRTarBase; PMID 18768788]
3. hsa-miR-210-5p targets the mRNA of [this gene product] [miRTarBase; PMID 34965271]
4. hsa-miR-29c targets the mRNA of [this gene product] [miRTarBase; PMID 28160548]
5. hsa-miR-30c targets the mRNA of [this gene product] [miRTarBase; PMID 23469762]
6. hsa-miR-34a targets the mRNA of [this gene product] [miRTarBase; PMID 26464633]

Intercellular roles and location: intracellular

Target: TGIF2
Identifier: Q9GZN2
Protein name: Homeobox protein TGIF2